L-threitol degradation: steps and enzymes across species

Class: Carbohydrate metabolism. Curated in 1 organisms.

Members:
- D-erythrulose-4-phosphate isomerase 2 (EC 5.3.1.34), 1 protein: D-erythrulose 4-phosphate = D-erythrose 4-phosphate
- Erythritol/L-threitol dehydrogenase (EC 1.1.1.-), 1 protein: erythritol + NAD(+) = D-erythrulose + NADH + H(+); L-threitol + NAD(+) = L-erythrulose + NADH + H(+)
- L-erythrulose-1-phosphate isomerase (EC 5.3.1.33), 1 protein: L-erythrulose 1-phosphate = D-erythrulose 4-phosphate
- L-erythrulose 1-kinase (EC 2.7.1.209), 1 protein: L-erythrulose + ATP = L-erythrulose 1-phosphate + ADP + H(+)
